Ccdc141 (MGI:MGI:1919735)
GO-CAM causal activity model. Organism: Mus musculus.

Annotated activities:
- Ccdc141 acts causally upstream of or within centrosome localization [PMID 20956536]
- Ccdc141 acts causally upstream of or within cerebral cortex radially oriented cell migration (occurs in cerebral cortex) [PMID 20956536]
- Ccdc141 has protein binding; input Disc1 [PMID 20956536]
Other statements:
- Ccdc141 (located in centrosome) [PMID 20956536]
- Ccdc141 (located in cytoplasm) [PMID 20956536]